MNXR160759: Phosphatidylinositol 3-kinase (16:1(9Z)/18:2(9Z,12Z))

Reaction: Phosphatidylinositol(16:1(9Z)/18:2(9Z,12Z)) + ATP = 1-Phosphatidyl-1D-myo-inositol 3-phosphate(16:1(9Z)/18:2(9Z,12Z)) + ADP
Not balanced or not checked.
Compounds:
- Phosphatidylinositol(16:1(9Z)/18:2(9Z,12Z)) (MNXM1093614; biggM:pail1619Z182n6)
- ATP (MNXM3; chebi:30616), C10H12N5O13P3, charge -4, SMILES NC1=NC=NC2=C1N=CN2[C@@H]1O[C@H](COP(=O)([O-])OP(=O)([O-])OP(=O)([O-])[O-])[C@@H](O)[C@H]1O
- 1-Phosphatidyl-1D-myo-inositol 3-phosphate(16:1(9Z)/18:2(9Z,12Z)) (MNXM1093634; biggM:pail3p1619Z182n6)
- ADP (MNXM40333; chebi:456216), C10H12N5O10P2, charge -3, SMILES NC1=NC=NC2=C1N=CN2[C@@H]1O[C@H](COP(=O)([O-])OP(=O)([O-])[O-])[C@@H](O)[C@H]1O

The same reaction in each source database:
- BiGG PIP3K_HDE_LNA_c (Phosphatidylinositol 3-kinase (16:1(9Z)/18:2(9Z,12Z))): ADP C10H12N5O10P2 + H+ + 1-Phosphatidyl-1D-myo-inositol 3-phosphate(16:1(9Z)/18:2(9Z,12Z)) = ATP C10H12N5O13P3 + Phosphatidylinositol(16:1(9Z)/18:2(9Z,12Z))
